# The Transient Receptor Potential Ca2+/Cation Channel (TRP-CC) Family (TC 1.A.4) (part 1 of 4)

Transporter Classification Database family. Class 1: Channels/Pores; subclass 1.A: α-Type Channels. Superfamily: VIC Superfamily. 75 transport systems.

1.A.4.1.1  Transient receptor potential (TRP) protein. Assembles in vivo as a homomultimeric channel, not as a heteromeric channel with TrpL as the subunit (Katz et al. 2013). It is a light-sensitive calcium channel that is required for inositide-mediated Ca2+ entry in the retina during phospholipase C (PLC)-mediated phototransduction. Ca2+ influx may then feed back and inhibit PLC, thereby facilitating phosphatidylinositol 4,5 bisphosphate (PIP2) recycling. Trp and trpl act together in the light response, though it is unclear whether as heteromultimers or as distinct units, and are activated by fatty acids and metabolic stress. It is also required for olfactory adaptation and may be involved in olfactory system development (Störtkuhl et al. 1999). Mechanical force activates the light-dependent channels TRP and TRPL in excised patches from the rhabdomere of Drosophila photoreceptors (Delgado et al. 2024).
  Example: TRP protein of Drosophila melanogaster (P19334) [Animals]
  Substrates: calcium(2+)
  Protein: trp (P19334) - Transient receptor potential protein - Drosophila melanogaster (Fruit fly) - 7 TMS - Cell membrane / Multi-pass membrane protein
  Structures: 5F67
  PMIDs: 2516726, 2482778, 10731132, 12537572, 3118483, 7751943, 9215637, 9010208, 10366618, 9930700, 10766855, 10995445, 10632594, 10908615, 10896160, 12107168, 11707492
  Pfam: PF00023, PF00520, PF08344

1.A.4.1.2  TRP7 receptor-activated capacitative Ca2+ entry channel
  Example: TRP7 of Mus musculus (Q9WVC5) [Animals]
  Substrates: calcium(2+)
  Protein: Trpc7 (Q9WVC5) - Short transient receptor potential channel 7 - Mus musculus (Mouse) - 6 TMS - Membrane / Multi-pass membrane protein
  PMIDs: 10488066
  Pfam: PF00520, PF08344

1.A.4.1.3  TRPC1 store-operated Ca2+ channel (Liu et al., 2003) (activated by the metabotropic [G- protein-dependent] glutamate receptor, mGluR1) (Kim et al., 2003) (controls salivary gland fluid secretion in mice (Liu et al., 2007a). Constitutively active TRPC1/C4-dependent background Ca2+ entry fine-tunes Ca2+ cycling in beating adult cardiomyocytes. Double TRPC1/C4-gene inactivation protects against development of maladaptive cardiac remodelling without altering cardiac or extracardiac functions contributing to this pathogenesis (Camacho Londoño et al. 2015). Regulated by drebrin (DBN1; 649 aas; Q16643) (Pabon et al. 2017). TRPC1 null mutations exacerbate memory loss and apoptosis induced by amyloid-beta (Li et al. 2018). Pulsed focused ultrasound (pFUS) acoustic radiation forces mechanically activate a Na+-containing TRPC1 (TC# 1.A.4..1.3) channel generating current upstream of voltage-gated Ca2+ channels (VGCC) rather than directly opening VGCC (Burks et al. 2019).
  Example: TRPC1 of Homo sapiens (P48995) [Animals]
  Substrates: calcium(2+)
  Protein: TRPC1 (P48995) - Short transient receptor potential channel 1 - Homo sapiens (Human) - 9 TMS - Membrane / Multi-pass membrane protein
  OMIM: 602343
  PMIDs: 7589464, 7568191, 8663995, 15489334, 10766822, 11139478, 12032305, 15757897, 17850865
  Pfam: PF00520, PF08344

1.A.4.1.4  TRPC3 store-operated non-selective cation channel (activated by thapsigargin and 2 acyl glycerol; forms a heteromeric channel with TrpC1, TC #1.A.4.1.3) (Liu et al., 2005). A structural model of the TRPC3 permeation pathway based on a sodium channel (TC# 1.A.1.14.5) with a localized selectivity filter and an occluding gate with evidence for allosteric coupling between the gate and the selectivity filter has been proposed (Ko et al. 2009; Lichtenegger et al. 2013). The channel may have a large internal chamber surrounded by signal sensing antennas (Mio et al. 2007). TRPC channels are involved in store-operated calcium entry and calcium homeostasis, and they are implicated in human diseases such as neurodegenerative disease, cardiac hypertrophy, and spinocerebellar ataxia (Fan et al. 2018). The structure in a lipid-occupied, closed state has been solved at 3.3 Å resolution. TRPC3 has four elbow-like membrane reentrant helices prior to the first transmembrane helix. The TRP helix is perpendicular to, and thus disengaged from, the pore-lining S6, suggesting a different gating mechanism from other TRP subfamily channels. The third transmembrane helix S3 is remarkably long, shaping a unique transmembrane domain, and constituting an extracellular domain that may serve as a sensor of external stimuli. Fan et al. 2018 identified two lipid binding sites, one being sandwiched between the pre-S1 elbow and the S4-S5 linker, and the other being close to the ion-conducting pore, where the conserved LWF motif of the TRPC family is located. The cytoplasmic domain allosterically modulates channel gating (Sierra-Valdez et al. 2018). This channel may be present in mitochondria (Parrasia et al. 2019). TRPC3 and TRPC6 channels are calcium-permeable non-selective cation channels. The gain-of-function (GOF) mutations of TRPC6 lead to familial focal segmental glomerulosclerosis (FSGS) in humans. Guo et al. 2022 reported the cryo-EM structures of human TRPC3 in both high-calcium and low-calcium conditions. They identified both inhibitory and activating calcium-binding sites in TRPC3 that couple intracellular calcium concentrations to the basal channel activity. These calcium sensors are structurally and functionally conserved in TRPC6. The GOF mutations of TRPC6 activate the channel by allosterically abolishing the inhibitory effects of intracellular calcium. Structures of human TRPC6 in complex with two chemically distinct inhibitors bound at different ligand-binding pockets revealed different conformations of the transmembrane domain (Guo et al. 2022). TRPC3 is primarily gated by lipids, and its surface expression is dependent on cholesterol (Clarke et al. 2022). Regulating the activity of the SOCE response via SARAF activity may allow therapeutic strategies for triple-negative breast cancer (Saldías et al. 2023). Increased luminal pressure in brain capillaries drives TRPC3-dependent depolarization and constriction of transitional pericytes (Ferris et al. 2025).
  Example: TRPC3 of Homo sapiens (Q13507) [Animals]
  Substrates: calcium(2+), cation, inorganic cation
  Protein: TRPC3 (Q13507) - Short transient receptor potential channel 3 - Homo sapiens (Human) - 9 TMS - Membrane / Multi-pass membrane protein
  Structures: 5ZBG, 6CUD, 6D7L, 6DJS
  OMIM: 602345
  PMIDs: 8646775, 9215637, 15489334, 7568191, 9535843, 9417057, 9853757, 9930701, 10611319, 15757897, 17850865
  Pfam: PF00520, PF08344

1.A.4.1.5  Transient receptor potential canonical-6, TRPC6, a non-selective cation channel that is directly activated by diacylglycerol (DAG (Szabó et al. 2015). Mutation causes a particularly aggressive form of familial focal segmental glomerulosclerosis (Winn et al., 2005; Mukerji et al., 2007). Tang et al. 2018 presented the structure of the human TRPC6 homotetramer in complex with a high-affinity inhibitor, BTDM, solved by single-particle cryo-EM to 3.8 Å resolution. The structure shows a two-layer architecture in which the bell-shaped cytosolic layer holds the transmembrane layer. Extensive inter-subunit interactions of cytosolic domains, including the N-terminal ankyrin repeats and the C-terminal coiled-coil, contribute to the tetramer assembly. The high-affinity inhibitor BTDM wedges between the S5-S6 pore domain and voltage sensor-like domain to inhibit channel opening (Tang et al. 2018). TRPC6 may regulate the glomerular filtration rate by modulating mesangial cell contractile function through multiple Ca2+ signaling pathways (Li et al. 2017). Several proteins including podocin (8.A.21.1.2), nephrin (8.A.23.1.33), CD2AP (8.A.34.1.5) and TRPC6 form a macromolecular assembly that constitutes the slit-diaphragm in podocytes that resembles tight junctions (Mulukala et al. 2020). Two small molecules, GSK1702934A and M085, directly activate TRPC6 via a mechanism involving stimulation of the extracellular cavity formed by the pore helix and transmembrane helix S6 (Yang et al. 2021). Na+/Ca2+ exchanger, NCX1, and canonical transient receptor potential channel 6 (TRPC6) are recruited by STIM1 to mediate Store-Operated Calcium Entry in primary cortical neurons (Tedeschi et al. 2022). Guo et al. 2022 reported the cryo-EM structures of human TRPC3 in both high-calcium and low-calcium conditions. They identified both inhibitory and activating calcium-binding sites in TRPC3 that couple intracellular calcium concentrations to the basal channel activity. These calcium sensors are structurally and functionally conserved in TRPC6. The GOF mutations of TRPC6 activate the channel by allosterically abolishing the inhibitory effects of intracellular calcium. Structures of human TRPC6 in complex with two chemically distinct inhibitors bound at different ligand-binding pockets revealed different conformations of the transmembrane domain (Guo et al. 2022). The selective TRPC6 agonist, 3-(3-,4-Dihydro-6,7-dimethoxy-3,3-dimethyl-1-isoquinolinyl)-2H-1-benzopyran-2-one (C20) binds to the extracellular agonist binding site of TRPC6, protects hippocampal mushroom spines from amyloid toxicity in vitro, efficiently recovers synaptic plasticity in 5xFAD brain slices, penetrates the blood-brain barrier and recovers cognitive deficits in 5xFAD mice. Thus, C20 is the novel TRPC6-selective drug suitable to treat synaptic deficiency in Alzheimer's disease-affected hippocampal neurons (Zernov et al. 2022). Paraoxonase 2 (PON2) deficiency reproduces lipid alterations of diabetic and inflammatory glomerular disease while affecting TRPC6 signaling (Hagmann et al. 2022). Capsazepine (CPZ) inhibits TRPC6 conductance and is protective in adriamycin-induced nephropathy and diabetic glomerulopathy (Hagmann et al. 2023). The mammalian TRPC subfamily comprises seven transmembrane proteins (TRPC1-7) forming cation channels in the plasma membrane of mammalian cells. TRPC channels mediate Ca2+ and Na+ influx into cells. Amongst TRPCs, TRPC6 deficiency or increased activity due to gain-of-function mutations has been associated with multiple diseases, such as kidney, pulmonary, and neurological diseases. Indeed, the TRPC6 protein is expressed in various organs and is involved in diverse signalling pathways. The last decade saw a surge in studies concerning the physiological roles of TRPC6 and describing the development of new pharmacological tools modulating TRPC6 activity (Saqib et al. 2023). One defective TRPC6 gene copy is not sufficient to cause focal segmental glomerulosclerosis (FSGS), which is inherited as an autosomal dominant disease. Increased rather than reduced calcium influx through TRPC6 is required for podocyte cell death (Batool et al. 2023). Pharmacological activation of the TRPC6 channel prevents colitis progression (Nishiyama et al. 2024). Steroid-resistant nephrotic syndrome is due to variants of the TRPC6 gene (Zhao et al. 2024). The discovery of TRPC6 in glandular tissues indicates a role in salivary gland function and calcium homeostasis (Carl et al. 2024). Selective knockdown of TRPC6 channels in the ventral tegmental area (VTA) dopaminergic (DA) neurons confers mice with depression-like behavior (Wang et al. 2024).
  Example: TRPC6 of Homo sapiens (Q9Y210) [Animals]
  Substrates: calcium(2+), cation
  Protein: TRPC6 (Q9Y210) - Short transient receptor potential channel 6 - Homo sapiens (Human) - 9 TMS - Membrane / Multi-pass membrane protein
  Structures: 5YX9, 6UZ8, 6UZA
  OMIM: 603652, 603965
  PMIDs: 9930701, 9925922, 10816590, 15489334, 15757897, 17081983, 17850865, 18088087, 15924139, 15879175
  Pfam: PF00520, PF08344

1.A.4.1.6  Sperm TRP-3 (SPE-41) Ca2+-permeable channel. Translocated from vesicles to the plasma membrane upon sperm activation in a process dependent on the 4TMS SPE-38 protein (8.A.36.1.1) (Singaravelu et al., 2012) during sperm-egg interactions leading to fertilization (Xu et al., 2003).
  Example: TRP-3 of Caenorhabditis elegans (AAQ22724) [Animals]
  Substrates: calcium(2+)
  Protein: Q21070 - Putative uncharacterized protein spe-41 aka TRP3 - Caenorhabditis elegans - 10 TMS - Membrane / Multi-pass membrane protein
  PMIDs: 9851916, 12914694
  Pfam: PF00023, PF00520, PF08344

1.A.4.1.7  Short transient receptor channel 5 (TrpC5 or Htrp5) (transports Ca2+ and Sr2+ in the presence of Orai1 and STIM1 (TC# 1.A.52.1.1) (Ma et al., 2008). It is a cold-transducer in the peripheral nervous system (Zimmermann et al., 2011). A small-molecule inhibitor suppresses progressive kidney disease in rats (Zhou et al. 2017). ORAI and TRP, and the transmembrane Ca2+ sensors, stromal interaction molecules (STIMs), are involved in thrombosis and thrombo-inflammation in platelets and immune cells. Disregulated store-operated Ca2+ (SOCE) fluxes in platelets and immune cells are responsible, and the potential of SOCE inhibition as a therapeutic option to prevent or treat arterial thrombosis as well as thrombo-inflammatory disease states such as ischemic stroke have been considered (Mammadova-Bach et al. 2019). The molecular architecture of the Galpha(i)-bound TRPC5 ion channel has been solved (Won et al. 2023). G-protein coupled receptors (GPCRs) and ion channels serve as key molecular switches through which extracellular stimuli are transformed into intracellular effects, and it has long been postulated that ion channels are direct effector molecules of the alpha subunit of G-proteins (Galpha; see TC family 8.A.43). Won et al. 2023 presented cryo-EM structures of the human TRPC5-Galpha(i3) complexes with a 4:4 stoichiometry in lipid nanodiscs. Galpha(i3) binds to the ankyrin repeat edge of TRPC5 ~ 50 Å away from the cell membrane. Electrophysiological analyses showed that Galpha(i3) increases the sensitivity of TRPC5 to phosphatidylinositol 4,5-bisphosphate (PIP(2)), thereby rendering TRPC5 more easily opened in the cell membrane, where the concentration of PIP(2) is physiologically regulated. These observations show that ion channels are one of the direct effector molecules of Galpha proteins triggered by GPCR activation-providing a structural framework for unraveling the crosstalk between two major classes of transmembrane proteins: GPCRs and ion channels (Won et al. 2023).
  Example: TrpC5 of Homo sapiens (Q9UL62) [Animals]
  Substrates: strontium(2+), calcium(2+)
  Protein: TRPC5 (Q9UL62) - Short transient receptor potential channel 5 - Homo sapiens (Human) - 9 TMS - Membrane / Multi-pass membrane protein
  OMIM: 300334
  PMIDs: 10493832, 15772651, 15489334, 9687496, 12032305, 15757897, 15895247, 17850865, 20164195
  Pfam: PF00520, PF08344

1.A.4.1.8  TrpL (Trp-like), isoform A (1124 aas). A light-sensitive calcium channel that is required for inositide-mediated Ca2+ entry in the retina during phospholipase C (PLC)-mediated phototransduction (Lan et al. 1998; Chyb et al. 1999). It is required for vision in the dark and in dim light. and binds calmodulin. Trp and TrpL act together in the light response (Bähner et al. 2002). TrpL assembles in vivo as a homo-multimeric channe, not as a hetero-meric channels as reported previously (Katz et al. 2013). Mechanical force activates the light-dependent channels TRP TC# 1.A.4.1.1) and TRPL in excised patches from the rhabdomere of Drosophila photoreceptors (Delgado et al. 2024).
  Example: TrpL of Drosophila melanogaster (P48994) [Animals]
  Substrates: calcium(2+)
  Protein: trpl (P48994) - Transient-receptor-potential-like protein - Drosophila melanogaster (Fruit fly) - 9 TMS - Membrane / Multi-pass membrane protein
  PMIDs: 1314616, 10731132, 12537572, 12537569, 8670063, 9215637, 9494079, 10371201, 9930700, 10908615, 8918461, 10896160, 11514552, 11931743, 11707492
  Pfam: PF00023, PF00520, PF08344

1.A.4.1.9  Trp-1 isoform channel; controls nicotne-dependent behavior (Xiao and Xu 2009). TRPC orthologues TRP-1 and -2 genetically complement the loss of syndecan by suppressing neuronal guidance and locomotory defects related to increases in neuronal calcium levels. The widespread and conserved syndecan-TRPC axis therefore fine tunes cytoskeletal organization and cell behavior (Gopal et al. 2015).
  Example: Trp-1 of Caenorhabditis elegans [Animals]
  Substrates: calcium(2+)
  Protein: trp-1 (Q27GV1) - Protein TRP-1, isoform b - Caenorhabditis elegans - 9 TMS

1.A.4.1.10  Trp-2 channel; controls nicotine-dependent behavior (Xiao and Xu 2009). The TRPC orthologues TRP-1 and -2 genetically complement the loss of syndecan by suppressing neuronal guidance and locomotory defects related to increases in neuronal calcium levels. The widespread and conserved syndecan-TRPC axis therefore fine tunes cytoskeletal organization and cell behavior (Gopal et al. 2015).
  Example: Trp-2 of Caenorhabditis elegans [Animals]
  Substrates: calcium(2+)
  Protein: trp-2 (G5EE02) - Protein TRP-2, isoform a - Caenorhabditis elegans - 6 TMS

1.A.4.1.11  TRP channel homologue, Trp1, of 766 aas and 6 - 9 TMSs. Contains Ankyrin - PKD1 - TrpC channel domains. Exhibits properties of mammalian signal transduction Trp channels (Arias-Darraz et al. 2015). Photoswitchable reagents are used for investigating various types of TRPC channels, including TRPC2, TRPC3, TRPC5, and TRPC6, to gain new insights into the gating mechanisms and functions of these channels (Ojha et al. 2023).
  Example: TRP channel homologue of Chlamydomonas reinhardtii (Chlamydomonas smithii) [Green algae]
  Substrates: calcium(2+)
  Protein: A8I051 - Transient receptor potential ion channel protein - Chlamydomonas reinhardtii - 9 TMS

1.A.4.1.12  TrpC4 of 977aas. In epidermal keratinocytes, a syndecan-TRPC4 complex controls adhesion, adherens junction composition, and early differentiation in vivo and in vitro (Gopal et al. 2015). Constitutively active TRPC1/C4-dependent background Ca2+ entry fine-tunes Ca2+ cycling in beating adult cardiomyocytes. Double TRPC1/C4-gene inactivation protects against development of maladaptive cardiac remodelling without altering cardiac or extracardiac functions contributing to this pathogenesis (Camacho Londoño et al. 2015). A cryo-EM structure of TRPC4 in its unliganded (apo) state has beeen solved to an overall resolution of 3.3 A. It reveals a unique architecture with a long pore loop stabilized by a disulfide bond. Beyond the shared tetrameric six-transmembrane fold, the TRPC4 structure deviates from other TRP channels with a unique N-terminal cytosolic domain which forms extensive aromatic contacts with the TRP and the C-terminal domains (Duan et al. 2018).
  Example: TrpC4 of Homo sapiens
  Substrates: calcium(2+), monoatomic monocation
  Protein: TRPC4 (Q9uBN4) - Homo sapiens

1.A.4.1.13  Transient receptor potential ion channel protein, TRP6, of 2341 aas and 6 - 9 TMSs.
  Example: TRP6 OF Chlamydomonas reinhardtii (Chlamydomonas smithii)
  Substrates: calcium(2+)
  Protein: A8JCM1 - Transient receptor potential ion channel protein - Chlamydomonas reinhardtii - 6 TMS

1.A.4.1.14  Flagellar associated calcium channel protein of 1,729 aas, FAP148 (Wheeler and Brownlee 2008).
  Example: FAP148 of Chlamydomonas reinhardtii
  Substrates: calcium(2+)
  Protein: A8IAT9 - Flagellar associated protein - Chlamydomonas reinhardtii - 7 TMS

1.A.4.1.15  Transient potential protein-gamma, Trpγ, of 1128 aas and 10 TMSs. A light-sensitive cation/calcium channel that is required for inositide-mediated Ca2+ entry in the retina during phospholipase C (PLC)-mediated phototransduction. It forms a regulated cation channel when heteromultimerized with TrpL (Xu et al. 2000).
  Example: TrpL of Drosophila melanogaster (Fruit fly)
  Substrates: calcium ion, cation
  Protein: Trpgamma (Q9VJJ7) - Transient receptor potential-gamma protein - Drosophila melanogaster (Fruit fly) - 10 TMS - Membrane / Multi-pass membrane protein

1.A.4.1.16  Short transient receptor potential channel 7 of 722 aas and 7 or 8 TMSs plus the P-loop. TRPC3.6, TRPC3.7, and TRPV4.7 are important for thermal regulation in oysters (Fu et al. 2021).
  Example: TRP channel 7 of Crassostrea gigas (Pacific oyster) (Crassostrea angulata)
  Substrates: cation
  Protein: K1R9D0 - Short transient receptor potential channel 7 - Crassostrea gigas (Pacific oyster) - 8 TMS - Membrane / Multi-pass membrane protein

1.A.4.2.1  Vanilloid receptor subtype 1 (VR1 or TRPV1) (noxious, heat-sensitive [opens with increasing temperatures; e.g., >42°C]; also sensitive to acidic pH and voltage and inflamation; serves as the receptor for the alkaloid irritant, capsaicin, for resiniferatoxin and for endo-cannabinoids (Murillo-Rodriguez et al. 2017). Resiniferatoxin binds to the capsaicin receptor (TRPV1) near the extracellular side of the S4 transmembrane domain (Chou et al. 2004). It is regulated by bradykinin and prostaglandin E2) (contains a C-terminal region, adjacent to the channel gate, that determines the coupling of stimulus sensing and channel opening) (Garcia-Sanz et al., 2007; Matta and Ahern, 2007). It is activated and sensitized by local anesthetics in sensory neurons (Leffler et al., 2008). A bivalent tarantula toxin activates the capsaicin receptor (TRPV1) by targeting the outer pore domain (Bohlen et al., 2010). Single-channel properties of TRPV1 are modulated by phosphorylation (Studer and McNaughton, 2010). TRPV1 mediates an itch associated response (Kim et al., 2011). The thermosensitive TRP channel pore turret is part of the temperature activation apparatus (Yang et al., 2010). Modular thermal sensors in temperature-gated transient receptor potential (TRP) channels have been identified (Yao et al., 2011). TRPV1 opening is associated with major structural rearrangements in the outer pore, including the pore helix and selectivity filter, as well as pronounced dilation of a hydrophobic constriction at the lower gate, suggesting a dual gating mechanism (Cao et al. 2013). Allosteric coupling between upper and lower gates may account for modulation exhibited by TRPV1 and other TRP channels (Liao et al. 2013). TRPV1 regulates longevity and metabolism by neuropeptides in mice (Riera et al. 2014). The pore of TRPV1 contains the structural elements sufficient for activation by noxious heat (Zhang et al. 2017). In bull sperm, TRPV1 functions in the regulation of motility and the acrosome reaction (Kumar et al. 2019). The dynamics of water in the transmembrane pore of TRPV1 have been studied (Trofimov et al. 2019). TRPV1 - 6 channel subunits do not combine arbitrarily. With the exception of TRPV5 and TRPV6, TRPV channel subunits preferentially assemble into homomeric complexes (Hellwig et al. 2005). TrpV1-gated ion channels have been used as sensors for imaging applications (Zhu et al. 2021). Capsaicin and protons differently modulate the activation kinetics of the mouse TrpV1 channel induced by depolarization (Takahashi et al. 2021). The impact of TRPV1 on cancer pathogenesis and therapy has been reviewed (Li et al. 2021). TRPV1 may be an analgesic target for patients experiencing pain after oral irradiation (Lai et al. 2021). The vanilloid (capsaicin) receptor TRPV1 functions in blood pressure regulation and may be a therapeutic target in hypertension (Szallasi 2023). Chu et al. 2023 elucidated the redox state of C387-C391 mediated long-range allostery of TRPV1, which provided new insights into the activation mechanism of TRPV1. TRPV1 channels are players in the reticulum-mitochondria Ca2+ coupling in a rat cardiomyoblast cell line (Tessier et al. 2023). TRPV1 is a target for recovery from chronic pain, producing analgesic effects after its inhibition. The study of TrpV1 channel antagonists revealed possible drug design purposes (Gianibbi et al. 2024). Galangin improves ethanol-induced gastric mucosal injuryby targetting TrpV1 (Lin et al. 2024). Magnetic fields can activate transient receptor potential vanilloid (TRPV) channels when coupled with ferritin (Hernández-Morales et al. 2024). Morphine exacerbates myocardial ischemia/reperfusion injury by overactivation of NLRP3 inflammasomes via suppression of p-TRPV1 in male rats (Jiang et al. 2025). TRPV1-inhibitory peptides from Takifugu fasciatus skin hydrolysates exert skin-soothing effects (Tang et al. 2025).
  Example: TrpV1 or VR1 of Rattus norvegicus [Animals]
  Substrates: calcium(2+), sodium(1+), proton
  Protein: Trpv1 (O35433) - Transient receptor potential cation channel subfamily V member 1 - Rattus norvegicus (Rat) - 7 TMS - Cell membrane / Multi-pass membrane protein
  Structures: 2NYJ, 2PNN, 3J5P, 3J5Q, 3J5R, 3SUI, 3J9J, 5irx, 5IRZ, 5IS0
  PMIDs: 9349813, 10644739, 11578842, 11549313, 10931826, 11140687, 11683872, 11418861, 11884385, 12095983, 12194871, 12808128, 14523239, 12764195, 15084474, 12228246, 14630912, 14996838, 15173182, 15471852, 15190102, 17582331
  Pfam: PF00023

1.A.4.2.2  Stretch-inhibitable non-selective cation channel, SIC
  Example: SIC of Rattus norvegicus [Animals]
  Substrates: cation
  Protein: Q9Z182 - SIC - Rattus norvegicus (Rat) - 7 TMS - Cell membrane / Multi-pass membrane protein
  PMIDs: 10037722

1.A.4.2.3  Vitamin D-responsive, apical, epithelial Ca2+ channel, ECaC
  Example: ECaC of Oryctolagus cuniculus [Animals]
  Substrates: calcium(2+)
  Protein: Trpv5 (Q9XSM3) - Transient receptor potential cation channel subfamily V member 5 - Oryctolagus cuniculus (Rabbit) - 7 TMS - Apical cell membrane / Multi-pass membrane protein
  Structures: 6B5V, 6DMR, 6DMU, 6DMW, 6O1N, 6O1P, 6O1U, 6O20, 6PBE, 6PBF
  PMIDs: 10085067, 11035011, 12574114, 12634930
  Pfam: PF00023, PF00520

1.A.4.2.4  Insulin-like growth factor I-regulated Ca2+ channel
  Example: IGF-regulated Ca2+ channel of Mus musculus [Animals]
  Substrates: calcium(2+)
  Protein: Trpv2 (Q9WTR1) - Transient receptor potential cation channel subfamily V member 2 - Mus musculus (Mouse) - 6 TMS - Cell membrane / Multi-pass membrane protein
  PMIDs: 10559903, 16141072, 19468303, 15489334, 11707512, 19367708, 19144319

1.A.4.2.5  Vanilloid receptor-related, osmotically activated channel, VR-OAC (also called TRPV4, VRL2, VROAC and Trp12); required for bladder voiding in mice (Gevaert et al., 2007). Regulated by Pacsin3 via its SH3 domain which affects its subcellular localization and inhibits its activity in a stimulus-specific fashion (D'hoedt et al., 2008). Responsible for autosomal dominant brachyolmia (Rock et al., 2008). Multiple gating mechanisms have been demonstrated for TRPV4 (Loukin et al., 2010). TRPV4 Ca2+ signalling regulates endothelial vascular function (Sonkusare et al., 2012) and adipose oxidative metabolism, inflammation and energy homeostasis (Ye et al. 2012). H2O2 induces Ca2+ influx into microvascular endothelial cells via TrpV4 (Suresh et al. 2015). TrpV4 orthologs are volume-sensors, rather than osmo-sensors (Toft-Bertelsen et al. 2017) that mediate fluid secretion by the ciliary body. They are important for vertebrate vision by providing nutritive support to the cornea and lens, and by maintaining intraocular pressure (Jo et al. 2016). Interacts with the A-kinase anchor protein 5 (AKAP5 or AKAP79 of 427 aas; TC# 8.A.28.1.6; P24588) (Mack and Fischer 2017). Mutations in TRPV4 are associated with accelerated chondrogenic differentiation of dental pulp stem cells (Nonaka et al. 2019). The homolog in Cynops pyrrhogaster (85% identical) is inhibited by RN1734 and may play a role in the sperm acrosome reaction (Kon et al. 2019). TRPV4 antagonism attenuates aortic inflammation and remodeling via decreased smooth muscle cell activation and neutrophil transendothelial migration (Shannon et al. 2020). It forms a tight complex with CD98hc (TC# 8.A.9.2.2) and beta1 integrin (TC# 9.B.87.1.8) in focal adhesions where mechanochemical conversion takes place. CD98hc knock down inhibits TRPV4-mediated calcium influx induced by mechanical forces, but not by chemical activators, thus confirming the mechanospecificity of this signaling response. Molecular analysis revealed that forces applied to beta1 integrin must be transmitted from its cytoplasmic C-terminus via the CD98hc cytoplasmic tail to the ankyrin repeat domain of TRPV4 in order to produce ultra-rapid, force-induced, channel activation within the focal adhesion (Potla et al. 2020). TRPV4 mutations, resulting in severe gain of function, cause mixed neuropathy and skeletal phenotypes in humans (Taga et al. 2022). Cell swelling, heat, and chemical agonists use distinct pathways for the activation of TRPV4 (Vriens et al. 2004). Human TRPV4 is involved in immune activation, and because of its diverse engagement in the neuronal and immune systems, it is a potential therapeutic target for several immune-related disorders (Acharya et al. 2022). It is one of the major non-selective cation channel proteins that plays a crucial role in sensing biotic and abiotic stresses, such as pathogen infection, temperature, mechanical pressure and osmotic pressure changes by regulating Ca2+ homeostasis (He et al. 2022). The structure of human TRPV4 in complex with GTPase RhoAhas been determined, providing a template for the design of future therapeutics for treatment of TRPV4-related diseases (Nadezhdin et al. 2023). AQP4-independent TRPV4 modulation of plasma membrane water permeability has been documented (Barile et al. 2023). The possibility to tune plasma membrane water permeability more finely through TRPV4 might represent a protective mechanism in cells constantly facing severe osmotic challenges to avoid the potential deleterious effects of the rapid cell swelling occurring via AQP channels (Barile et al. 2023). Hydrophobic gating and bundle-crossing mechanisms co-exist and complement one and another in the human TRPV4 channel. In particular, a single hydrophilic mutation in the lower pore can increase pore hydration and reduce the ion permeation free energy barrier by about half without affecting the bundle crossing (Huang and Chen 2023). TRPV4 plays a role in programmed cell death (Ma et al. 2024). TRPV4 regulates collagen remodeling and could pave the way for new approaches to manage fibrotic lesions (Wang et al. 2024). Inflammation-induced TRPV4 channels exacerbate blood-brain barrier dysfunction in multiple sclerosis (Hansen et al. 2024). TRPV4 may promote hepatitis B virus (HBV) replication and capsid assembly via methylation modification (Zhang et al. 2024). Calcium-activated potassium channels function as amplifiers of TRPV4-mediated pulmonary edema formation in male mice (Li et al. 2024). The human ortholog is 95% identical, and TRPV4 in human corneal epithelial cells, stabilizes the tear film, enhances natural cytokine communication, and suppresses detrimental immune responses (Harrell and Volarevic 2024), A deficiency of endothelial TRPV4 cation channels ameliorates experimental abdominal aortic aneurysm (Qian et al. 2025). Combined clinical, structural and cellular studies discriminated pathogenic and benign TRPV4 variants (Berth et al. 2025). Cell crowding activates the pro-invasive mechanotransduction pathway in high-grade volume reduction in ductal carcinoma in situ (DCIS) via TRPV4 inhibition and cell volume reduction (Bu et al. 2025). Ammonium tetrathiomolybdate attenuates acetaminophen-induced acute liver failure by inhibiting the TRPV4/Calcium/NF-κB signaling pathway (Zhong et al. 2025). Insulin potentiates mechanical responses in small dorsal root ganglion neurons by increasing the sensitization of TRPV4 channels (Fukazawa et al. 2025).
  Example: VR-OAC (TrpV4) of Rattus norvegicus [Animals]
  Substrates: calcium(2+), inorganic cation
  Protein: Trpv4 (Q9ERZ8) - Transient receptor potential cation channel subfamily V member 4 - Rattus norvegicus (Rat) - 7 TMS - Membrane / Multi-pass membrane protein
  PMIDs: 11081638
  Pfam: PF00023, PF00520

1.A.4.2.6  Osmosensitive transient receptor potential channel 3, O-TRP3 Animals O-TRP3 of Mus musculus
  Substrates: calcium(2+)
  Protein: Q9JJJ0 - O-TRP3 aka CAT aka ECAC2 aka TRPV6 - Mus musculus (Mouse) - 6 TMS - Membrane / Multi-pass membrane protein
  Pfam: PF00023, PF00520

1.A.4.2.7  Intestinal endocyte Ca2+ (Sr2+; Ba2+) entry channel, CaT1. Excision of the Trpv6 gene leads to severe defects in epididymal Ca2+ absorption and male fertility as does the single D541A pore mutation (Weissgerber et al., 2012).
  Example: CaT1 of Rattus norvegicus [Animals]
  Substrates: barium(2+), strontium(2+), calcium(2+)
  Protein: Trpv6 (Q9R186) - Transient receptor potential cation channel subfamily V member 6 - Rattus norvegicus (Rat) - 7 TMS - Cell membrane / Multi-pass membrane protein
  Structures: 5iwk, 5IWP, 5IWR, 5IWT, 5WO6, 5WO7, 5WO8, 5WO9, 5WOA, 6BOB, 6D7O, 6D7P, 6D7Q, 6D7V, 6D7X, 6E2G
  PMIDs: 10428857, 11287959
  Pfam: PF00023, PF00520

1.A.4.2.8  The noxious heat (>52°C)-sensitive vanilloid-like receptor cation selective channel, TRPV2. Ca2+-dependent desensitization of TRPV2 channels is mediated by hydrolysis of phosphatidylinositol 4,5-bisphosphate (Mercado et al., 2010). Deleting the first N-terminal 74 residues preceding the ankyrin repeat domain (ARD) shows a key role for this region in targeting the protein to the membrane. Co-translational insertion of the membrane-embedded region occurs with the TM1-TM4 and TM5-TM6 regions assembling as independent folding domains. ARD is not required for TM domain insertion into the membrane (Doñate-Macian et al. 2015). The TRPV2 structure has been solved at 4 Å resolution by cryoEM (Zubcevic et al. 2016). Formation of a physical complex between mouse TRPV2 (GRC) and the mouse RGA protein promotes cell surface expression of TRPV2 (Stokes et al. 2005). The role of Ca2+ infllux via TRPV1 in cell death and survival related to cancer has been evaluated (Zhai et al. 2020). A helix-turn-helix motif for high temperature dependence of TRPV2 has been identified (Liu and Qin 2021). As noted above, TRPV2 is a ligand-operated temperature sensor. Zhang et al. 2022 combined calcium imaging and patch-clamp electrophysiology with cryo-EM to explore how TRPV2 activity is modulated by the phytocannabinoid Δ9-tetrahydrocannabiorcol (C16) and by probenecid. C16 and probenecid act in concert to stimulate TRPV2 responses including histamine release from mast cells. Each ligand causes distinct conformational changes in TRPV2. Although the binding for probenecid remains elusive, C16 associates within the vanilloid pocket. As such, the C16 binding location is distinct from that of cannabidiol, partially overlapping with the binding site of the TRPV2 inhibitor piperlongumine (Zhang et al. 2022). The cation-permeable TRPV2 channel is important for cardiac and immune cell function (Gochman et al. 2023). Cannabidiol (CBD), a non-psychoactive cannabinoid of clinical relevance, is one of the few molecules known to activate TRPV2. Using the patch-clamp technique, Gochman et al. 2023 discovered that CBD can sensitize current responses of the rat TRPV2 channel to the synthetic agonist 2-aminoethoxydiphenyl borate (2-APB) by over two orders of magnitude, without sensitizing channels to activation by moderate (40°C) heat. Using cryo-EM, Gochman et al. 2023 uncovered a new small-molecule binding site in the pore domain of rTRPV2 in addition to a nearby CBD site. Intrinsically disordered regions in TRPV2 mediate protein-protein interactions (Sanganna Gari et al. 2023). Sitagliptin eye drops prevent the impairment of retinal neurovascular unit in a Trpv2+/- rat model (Ramos et al. 2024). Plumbagin is a novel TRPV2 inhibitor that ameliorates microglia activation and brain injury (Ding et al. 2025).
  Example: TRPV2 of Homo sapiens [Animals]
  Substrates: calcium(2+), inorganic cation
  Protein: TRPV2 (Q9Y5S1) - Transient receptor potential cation channel subfamily V member 2 - Homo sapiens (Human) - 6 TMS - Cell membrane / Multi-pass membrane protein
  Structures: 2F37
  OMIM: 606676
  PMIDs: 10201375, 14702039, 16625196, 15489334, 17081065, 18187866, 16882997
  Pfam: PF00023